NSP adaptor proteins
Organism: Homo sapiens
Source: HGNC, mainclass

Members (3):
1. BCAR3, SH2D3A, SH2D3C